Regulon: YcnK regulon
Species: Bacillus amyloliquefaciens FZB42
Database: RegPrecise 3
Biological process: Copper homeostasis
Effector: Copper ion, (Cu+)
Regulator family: DeoR
Regulator locus tag: RBAM_004210
Regulog: YcnK - Bacillales
Regulator type: Transcription factor
Regulation mode: repressor
Size: 3 genes in 1 operons
Method: comparative genomics reconstruction; positions are relative to the first gene's start codon

Regulated operons:
Operon ycnK-ycnJ-ycnI
  Sites: AACATTTT-(2)-CACATATT at -110 (score 7.5); CATTTTTT-(2)-CATATTTT at -108 (score 8.2)
  ycnK (RBAM_004210): Transcriptional regulator of copper import, DeoR family
  ycnJ (RBAM_004200): Putative copper import protein
  ycnI (RBAM_004190): Hypothetical Membrane Associated Protein
